Arf1p recruits Pik1p-Frq1p PI4K to regulate Golgi maturation
Organism: Saccharomyces cerevisiae S288C
Type: Gene Ontology causal activity model
Gene products: ARF1, FRQ1, PIK1

Activities:
1. GTPase activity, enabled by ARF1 [direct assay: PMID 8816753]
   occurs in: Golgi apparatus [PMID 20841378]
   part of: protein localization to Golgi membrane (part of regulation of Golgi organization; input PIK1; input FRQ1) [PMID 33788598]